ARSJ: pathway-derived functional interactions
Reactome functional interaction network. Organism: Homo sapiens.

ARSJ is functionally linked, without direction, to [catalysis, inhibition] SUMF1.
ARSJ is inhibited by (-) [inhibition] SUMF2.